Curated chemical-gene interactions, Comparative Toxicogenomics Database (part 2 of 2)
Organism: Homo sapiens

- [[the compound co-treated with Cosmetics co-treated with Flame Retardants co-treated with perfluorooctanoic acid co-treated with Phytoestrogens] affects aspartate metabolic process] which affects the abundance of Aspartic Acid, in MCF-7 Cells (PMID 33325755)
- [[the compound co-treated with Cosmetics co-treated with Flame Retardants co-treated with perfluorooctanoic acid co-treated with Phytoestrogens] affects aspartate metabolic process] which affects the abundance of N-acetylaspartate, in MCF-7 Cells (PMID 33325755)
- [the compound co-treated with Cosmetics co-treated with Flame Retardants co-treated with perfluorooctanoic acid co-treated with Phytoestrogens] affects ATP metabolic process, in MCF-7 Cells (PMID 33325755)
- [[the compound co-treated with Cosmetics co-treated with Flame Retardants co-treated with perfluorooctanoic acid co-treated with Phytoestrogens] affects ATP metabolic process] which affects the abundance of Adenosine Triphosphate, in MCF-7 Cells (PMID 33325755)
- [the compound co-treated with Cosmetics co-treated with Flame Retardants co-treated with perfluorooctanoic acid co-treated with Phytoestrogens] affects carnitine metabolic process, in MCF-7 Cells (PMID 33325755)
- [[the compound co-treated with Cosmetics co-treated with Flame Retardants co-treated with perfluorooctanoic acid co-treated with Phytoestrogens] affects carnitine metabolic process] which affects the abundance of Acetylcarnitine, in MCF-7 Cells (PMID 33325755)
- [[the compound co-treated with Cosmetics co-treated with Flame Retardants co-treated with perfluorooctanoic acid co-treated with Phytoestrogens] affects carnitine metabolic process] which affects the abundance of butyrylcarnitine, in MCF-7 Cells (PMID 33325755)
- [[the compound co-treated with Cosmetics co-treated with Flame Retardants co-treated with perfluorooctanoic acid co-treated with Phytoestrogens] affects carnitine metabolic process] which affects the abundance of decanoylcarnitine, in MCF-7 Cells (PMID 33325755)
- [[the compound co-treated with Cosmetics co-treated with Flame Retardants co-treated with perfluorooctanoic acid co-treated with Phytoestrogens] affects carnitine metabolic process] which affects the abundance of isobutyryl-1-carnitine, in MCF-7 Cells (PMID 33325755)
- [[the compound co-treated with Cosmetics co-treated with Flame Retardants co-treated with perfluorooctanoic acid co-treated with Phytoestrogens] affects carnitine metabolic process] which affects the abundance of octanoylcarnitine, in MCF-7 Cells (PMID 33325755)
- [[the compound co-treated with Cosmetics co-treated with Flame Retardants co-treated with perfluorooctanoic acid co-treated with Phytoestrogens] affects carnitine metabolic process] which affects the abundance of Palmitoylcarnitine, in MCF-7 Cells (PMID 33325755)
- [[the compound co-treated with Cosmetics co-treated with Flame Retardants co-treated with perfluorooctanoic acid co-treated with Phytoestrogens] affects carnitine metabolic process] which affects the abundance of propionylcarnitine, in MCF-7 Cells (PMID 33325755)
- [the compound co-treated with Cosmetics co-treated with Flame Retardants co-treated with perfluorooctanoic acid co-treated with Phytoestrogens] affects CDP metabolic process, in MCF-7 Cells (PMID 33325755)
- [[the compound co-treated with Cosmetics co-treated with Flame Retardants co-treated with perfluorooctanoic acid co-treated with Phytoestrogens] affects CDP metabolic process] which affects the abundance of Cytidine Diphosphate, in MCF-7 Cells (PMID 33325755)
- [the compound co-treated with Cosmetics co-treated with Flame Retardants co-treated with perfluorooctanoic acid co-treated with Phytoestrogens] affects citrate metabolic process, in MCF-7 Cells (PMID 33325755)
- [[the compound co-treated with Cosmetics co-treated with Flame Retardants co-treated with perfluorooctanoic acid co-treated with Phytoestrogens] affects citrate metabolic process] which affects the abundance of Citric Acid, in MCF-7 Cells (PMID 33325755)
- [the compound co-treated with Cosmetics co-treated with Flame Retardants co-treated with perfluorooctanoic acid co-treated with Phytoestrogens] affects creatine metabolic process, in MCF-7 Cells (PMID 33325755)
- [[the compound co-treated with Cosmetics co-treated with Flame Retardants co-treated with perfluorooctanoic acid co-treated with Phytoestrogens] affects creatine metabolic process] which affects the abundance of Phosphocreatine, in MCF-7 Cells (PMID 33325755)
- [the compound co-treated with Cosmetics co-treated with Flame Retardants co-treated with perfluorooctanoic acid co-treated with Phytoestrogens] affects CTP metabolic process, in MCF-7 Cells (PMID 33325755)
- [[the compound co-treated with Cosmetics co-treated with Flame Retardants co-treated with perfluorooctanoic acid co-treated with Phytoestrogens] affects CTP metabolic process] which affects the abundance of Cytidine Triphosphate, in MCF-7 Cells (PMID 33325755)
- [the compound co-treated with Cosmetics co-treated with Flame Retardants co-treated with perfluorooctanoic acid co-treated with Phytoestrogens] affects ethanolamine metabolic process, in MCF-7 Cells (PMID 33325755)
- [[the compound co-treated with Cosmetics co-treated with Flame Retardants co-treated with perfluorooctanoic acid co-treated with Phytoestrogens] affects ethanolamine metabolic process] which affects the abundance of phosphorylethanolamine, in MCF-7 Cells (PMID 33325755)
- [the compound co-treated with Cosmetics co-treated with Flame Retardants co-treated with perfluorooctanoic acid co-treated with Phytoestrogens] affects fatty acid metabolic process, in MCF-7 Cells (PMID 33325755)
- [[the compound co-treated with Cosmetics co-treated with Flame Retardants co-treated with perfluorooctanoic acid co-treated with Phytoestrogens] affects fatty acid metabolic process] which affects the abundance of stearic acid, in MCF-7 Cells (PMID 33325755)
- [the compound co-treated with Cosmetics co-treated with Flame Retardants co-treated with perfluorooctanoic acid co-treated with Phytoestrogens] affects GDP-mannose metabolic process, in MCF-7 Cells (PMID 33325755)
- [[the compound co-treated with Cosmetics co-treated with Flame Retardants co-treated with perfluorooctanoic acid co-treated with Phytoestrogens] affects GDP-mannose metabolic process] which affects the abundance of Guanosine Diphosphate Mannose, in MCF-7 Cells (PMID 33325755)
- [the compound co-treated with Cosmetics co-treated with Flame Retardants co-treated with perfluorooctanoic acid co-treated with Phytoestrogens] affects GDP metabolic process, in MCF-7 Cells (PMID 33325755)
- [[the compound co-treated with Cosmetics co-treated with Flame Retardants co-treated with perfluorooctanoic acid co-treated with Phytoestrogens] affects GDP metabolic process] which affects the abundance of Guanosine Diphosphate, in MCF-7 Cells (PMID 33325755)
- [the compound co-treated with Cosmetics co-treated with Flame Retardants co-treated with perfluorooctanoic acid co-treated with Phytoestrogens] affects glucose metabolic process, in MCF-7 Cells (PMID 33325755)
- [[the compound co-treated with Cosmetics co-treated with Flame Retardants co-treated with perfluorooctanoic acid co-treated with Phytoestrogens] affects glucose metabolic process] which affects the abundance of glucose-1,6-bisphosphate, in MCF-7 Cells (PMID 33325755)
- [the compound co-treated with Cosmetics co-treated with Flame Retardants co-treated with perfluorooctanoic acid co-treated with Phytoestrogens] affects glutamate metabolic process, in MCF-7 Cells (PMID 33325755)
- [[the compound co-treated with Cosmetics co-treated with Flame Retardants co-treated with perfluorooctanoic acid co-treated with Phytoestrogens] affects glutamate metabolic process] which affects the abundance of Glutamic Acid, in MCF-7 Cells (PMID 33325755)
- [[the compound co-treated with Cosmetics co-treated with Flame Retardants co-treated with perfluorooctanoic acid co-treated with Phytoestrogens] affects glutamate metabolic process] which affects the abundance of N-acetylglutamic acid, in MCF-7 Cells (PMID 33325755)
- [[the compound co-treated with Cosmetics co-treated with Flame Retardants co-treated with perfluorooctanoic acid co-treated with Phytoestrogens] affects glutamate metabolic process] which affects the abundance of Pyrrolidonecarboxylic Acid, in MCF-7 Cells (PMID 33325755)
- [the compound co-treated with Cosmetics co-treated with Flame Retardants co-treated with perfluorooctanoic acid co-treated with Phytoestrogens] affects glutathione metabolic process, in MCF-7 Cells (PMID 33325755)
- [[the compound co-treated with Cosmetics co-treated with Flame Retardants co-treated with perfluorooctanoic acid co-treated with Phytoestrogens] affects glutathione metabolic process] which affects the abundance of Glutathione, in MCF-7 Cells (PMID 33325755)
- [[the compound co-treated with Cosmetics co-treated with Flame Retardants co-treated with perfluorooctanoic acid co-treated with Phytoestrogens] affects glutathione metabolic process] which affects the abundance of Glutathione Disulfide, in MCF-7 Cells (PMID 33325755)
- [the compound co-treated with Cosmetics co-treated with Flame Retardants co-treated with perfluorooctanoic acid co-treated with Phytoestrogens] affects glycerol-3-phosphate biosynthetic process, in MCF-7 Cells (PMID 33325755)
- [[the compound co-treated with Cosmetics co-treated with Flame Retardants co-treated with perfluorooctanoic acid co-treated with Phytoestrogens] affects glycerol-3-phosphate biosynthetic process] which affects the abundance of alpha-glycerophosphoric acid, in MCF-7 Cells (PMID 33325755)
- [the compound co-treated with Cosmetics co-treated with Flame Retardants co-treated with perfluorooctanoic acid co-treated with Phytoestrogens] affects glycine metabolic process, in MCF-7 Cells (PMID 33325755)
- [[the compound co-treated with Cosmetics co-treated with Flame Retardants co-treated with perfluorooctanoic acid co-treated with Phytoestrogens] affects glycine metabolic process] which affects the abundance of Glycine, in MCF-7 Cells (PMID 33325755)
- [the compound co-treated with Cosmetics co-treated with Flame Retardants co-treated with perfluorooctanoic acid co-treated with Phytoestrogens] affects GTP metabolic process, in MCF-7 Cells (PMID 33325755)
- [[the compound co-treated with Cosmetics co-treated with Flame Retardants co-treated with perfluorooctanoic acid co-treated with Phytoestrogens] affects GTP metabolic process] which affects the abundance of Guanosine Triphosphate, in MCF-7 Cells (PMID 33325755)
- [the compound co-treated with Cosmetics co-treated with Flame Retardants co-treated with perfluorooctanoic acid co-treated with Phytoestrogens] affects lactate metabolic process, in MCF-7 Cells (PMID 33325755)
- [[the compound co-treated with Cosmetics co-treated with Flame Retardants co-treated with perfluorooctanoic acid co-treated with Phytoestrogens] affects lactate metabolic process] which affects the abundance of Lactic Acid, in MCF-7 Cells (PMID 33325755)
- [the compound co-treated with Cosmetics co-treated with Flame Retardants co-treated with perfluorooctanoic acid co-treated with Phytoestrogens] affects leucine metabolic process, in MCF-7 Cells (PMID 33325755)
- [[the compound co-treated with Cosmetics co-treated with Flame Retardants co-treated with perfluorooctanoic acid co-treated with Phytoestrogens] affects leucine metabolic process] which affects the abundance of Leucine, in MCF-7 Cells (PMID 33325755)
- [the compound co-treated with Cosmetics co-treated with Flame Retardants co-treated with perfluorooctanoic acid co-treated with Phytoestrogens] affects lipid metabolic process, in MCF-7 Cells (PMID 33325755)
- [the compound co-treated with Cosmetics co-treated with Flame Retardants co-treated with perfluorooctanoic acid co-treated with Phytoestrogens] affects malate metabolic process, in MCF-7 Cells (PMID 33325755)
- [[the compound co-treated with Cosmetics co-treated with Flame Retardants co-treated with perfluorooctanoic acid co-treated with Phytoestrogens] affects malate metabolic process] which affects the abundance of malic acid, in MCF-7 Cells (PMID 33325755)
- [the compound co-treated with Cosmetics co-treated with Flame Retardants co-treated with perfluorooctanoic acid co-treated with Phytoestrogens] affects NAD metabolic process, in MCF-7 Cells (PMID 33325755)
- [[the compound co-treated with Cosmetics co-treated with Flame Retardants co-treated with perfluorooctanoic acid co-treated with Phytoestrogens] affects NAD metabolic process] which affects the abundance of NAD, in MCF-7 Cells (PMID 33325755)
- [the compound co-treated with Cosmetics co-treated with Flame Retardants co-treated with perfluorooctanoic acid co-treated with Phytoestrogens] affects palmitic acid metabolic process, in MCF-7 Cells (PMID 33325755)
- [[the compound co-treated with Cosmetics co-treated with Flame Retardants co-treated with perfluorooctanoic acid co-treated with Phytoestrogens] affects palmitic acid metabolic process] which affects the abundance of Palmitic Acid, in MCF-7 Cells (PMID 33325755)
- [the compound co-treated with Cosmetics co-treated with Flame Retardants co-treated with perfluorooctanoic acid co-treated with Phytoestrogens] affects pantothenate metabolic process, in MCF-7 Cells (PMID 33325755)
- [[the compound co-treated with Cosmetics co-treated with Flame Retardants co-treated with perfluorooctanoic acid co-treated with Phytoestrogens] affects pantothenate metabolic process] which affects the abundance of Pantothenic Acid, in MCF-7 Cells (PMID 33325755)
- [the compound co-treated with Cosmetics co-treated with Flame Retardants co-treated with perfluorooctanoic acid co-treated with Phytoestrogens] affects proline metabolic process, in MCF-7 Cells (PMID 33325755)
- [[the compound co-treated with Cosmetics co-treated with Flame Retardants co-treated with perfluorooctanoic acid co-treated with Phytoestrogens] affects proline metabolic process] which affects the abundance of Proline, in MCF-7 Cells (PMID 33325755)
- [the compound co-treated with Cosmetics co-treated with Flame Retardants co-treated with perfluorooctanoic acid co-treated with Phytoestrogens] affects taurine metabolic process, in MCF-7 Cells (PMID 33325755)
- [[the compound co-treated with Cosmetics co-treated with Flame Retardants co-treated with perfluorooctanoic acid co-treated with Phytoestrogens] affects taurine metabolic process] which affects the abundance of Taurine, in MCF-7 Cells (PMID 33325755)
- [the compound co-treated with Cosmetics co-treated with Flame Retardants co-treated with perfluorooctanoic acid co-treated with Phytoestrogens] affects thymidine metabolic process, in MCF-7 Cells (PMID 33325755)
- [[the compound co-treated with Cosmetics co-treated with Flame Retardants co-treated with perfluorooctanoic acid co-treated with Phytoestrogens] affects thymidine metabolic process] which affects the abundance of Thymidine, in MCF-7 Cells (PMID 33325755)
- [the compound co-treated with Cosmetics co-treated with Flame Retardants co-treated with perfluorooctanoic acid co-treated with Phytoestrogens] affects tryptophan metabolic process, in MCF-7 Cells (PMID 33325755)
- [[the compound co-treated with Cosmetics co-treated with Flame Retardants co-treated with perfluorooctanoic acid co-treated with Phytoestrogens] affects tryptophan metabolic process] which affects the abundance of Tryptophan, in MCF-7 Cells (PMID 33325755)
- [the compound co-treated with Cosmetics co-treated with Flame Retardants co-treated with perfluorooctanoic acid co-treated with Phytoestrogens] affects UDP-glucose metabolic process, in MCF-7 Cells (PMID 33325755)
- [[the compound co-treated with Cosmetics co-treated with Flame Retardants co-treated with perfluorooctanoic acid co-treated with Phytoestrogens] affects UDP-glucose metabolic process] which affects the abundance of Uridine Diphosphate Glucose, in MCF-7 Cells (PMID 33325755)
- [the compound co-treated with Cosmetics co-treated with Flame Retardants co-treated with perfluorooctanoic acid co-treated with Phytoestrogens] affects UDP metabolic process, in MCF-7 Cells (PMID 33325755)
- [[the compound co-treated with Cosmetics co-treated with Flame Retardants co-treated with perfluorooctanoic acid co-treated with Phytoestrogens] affects UDP metabolic process] which affects the abundance of Uridine Diphosphate, in MCF-7 Cells (PMID 33325755)
- [[the compound co-treated with Cosmetics co-treated with Flame Retardants co-treated with perfluorooctanoic acid co-treated with Phytoestrogens] affects UDP metabolic process] which affects the abundance of Uridine Diphosphate N-Acetylglucosamine, in MCF-7 Cells (PMID 33325755)
- [the compound co-treated with Cosmetics co-treated with Flame Retardants co-treated with perfluorooctanoic acid co-treated with Phytoestrogens] affects uridine metabolic process, in MCF-7 Cells (PMID 33325755)
- [[the compound co-treated with Cosmetics co-treated with Flame Retardants co-treated with perfluorooctanoic acid co-treated with Phytoestrogens] affects uridine metabolic process] which affects the abundance of Uridine, in MCF-7 Cells (PMID 33325755)
- [[the compound co-treated with Cosmetics co-treated with Flame Retardants co-treated with perfluorooctanoic acid co-treated with Phytoestrogens] affects uridine metabolic process] which affects the abundance of Uridine Diphosphate Glucuronic Acid, in MCF-7 Cells (PMID 33325755)
- [the compound co-treated with Cosmetics co-treated with Flame Retardants co-treated with perfluorooctanoic acid co-treated with Phytoestrogens] affects UTP metabolic process, in MCF-7 Cells (PMID 33325755)
- [[the compound co-treated with Cosmetics co-treated with Flame Retardants co-treated with perfluorooctanoic acid co-treated with Phytoestrogens] affects UTP metabolic process] which affects the abundance of Uridine Triphosphate, in MCF-7 Cells (PMID 33325755)

Compound: Plasticizers (MeSH D010968)
